RCOR3: innate immunity interactions
Curated in InnateDB. Organism: Homo sapiens.

RCOR3 interacts with ELAVL1 (physical association; RCOR3 rna). anti bait coimmunoprecipitation, epithelial cell, cervical cancer cell line, PMID 19322201
RCOR3 interacts with KRT15 (physical association). pull down, T cell, embryonic kidney cell line, PMID 16189514; affinity chromatography technology, PMID 16189514